TNFRSF14 (tumor necrosis factor receptor superfamily, member 14 (herpesvirus entry mediator))
Signalling relations curated in SPIKE. Organism: Homo sapiens.

- Interacts with: UGGT1 (Y2H) [PMID 17145710, 17353931]; PSMB1 (Y2H) [PMID 17145710, 17353931]; SPCS2 (Y2H) [PMID 17145710, 17353931]; CNIH4 (Y2H) [PMID 17145710, 17353931]; MRM3 (Y2H) [PMID 17145710, 17353931]; PFDN2 (Y2H) [PMID 17145710, 17353931]; DCD (Y2H) [PMID 17145710, 17353931]; DPM1 (Y2H) [PMID 17145710]; HHIP (IP) [PMID 17353931]; GET4 (Y2H) [PMID 17145710, 17353931]; PSMA3 (Y2H) [PMID 17145710, 17353931]; SRPRB (Y2H) [PMID 17145710]; HNRNPL (Y2H) [PMID 17145710, 17353931]; NRIP1 (IP) [PMID 16189514]; HPRT1 (Y2H) [PMID 17145710, 17353931]; MIF (Y2H) [PMID 17145710, 17353931]; DNAJA1 (Y2H) [PMID 17145710, 17353931]; HSPE1 (Y2H) [PMID 17145710]; HTRA2 (Y2H) [PMID 17145710, 17353931]; SSB (Y2H) [PMID 17145710]; CDC37 (Y2H) [PMID 17145710]; P4HB (Y2H) [PMID 17145710, 17353931]; EIF3E (Y2H) [PMID 17145710]; UGT1A1 (IP) [PMID 17353931]; LTA (IP) [PMID 9462508, 16189514]
- Interacts with: TNFSF14 (IP) [PMID 9462508, 16189514]; GRB2 [PMID 17474147]; HDAC3 (IP) [PMID 16189514]; CHD3 (IP) [PMID 16169070]; PDIA6 (Y2H) [PMID 17145710, 17353931]; PSPC1 (Y2H) [PMID 17145710]; VCP (Y2H) [PMID 17145710]; VIM (IP) [PMID 16169070]; GDI2 (Y2H) [PMID 17145710, 17353931]; GCN1 (IP) [PMID 17353931]; PER2 (Y2H) [PMID 17145710, 17353931]; AIFM1 (Y2H) [PMID 17145710, 17353931]; GCLM (Y2H) [PMID 17145710, 17353931]; PDIA2 (IP) [PMID 17353931]; RUVBL2 (Y2H) [PMID 17145710, 17353931]; SLC25A22 (Y2H) [PMID 17145710, 17353931]; DHX9 (Y2H) [PMID 17145710, 17353931]; PRMT1 (Y2H) [PMID 17145710, 17353931]; SLC25A10 (Y2H) [PMID 17145710, 17353931]; PSPH (Y2H) [PMID 17145710]; INTS6 (IP) [PMID 17353931]; EIF3I (Y2H) [PMID 17145710, 17353931]; NCLN (Y2H) [PMID 17145710]; ST13 (Y2H) [PMID 17145710]; MICOS13 (IP) [PMID 17353931]
- Interacts with: TRAF2 (IP) [PMID 9153189, 16713569]; TRAF3 (Y2H) [PMID 9162022, 17145710]; TRAF1 (IP) [PMID 9162022, 16713569]; TRAF5 (Y2H) [PMID 9153189, 17145710]; SEC11A (Y2H) [PMID 17145710, 17353931]; ATXN10 (Y2H) [PMID 17145710, 17353931]; CCDC59 (Y2H) [PMID 17145710, 17353931]; SSR4 (Y2H) [PMID 17145710, 17353931]